Dgkg, diacylglycerol kinase, gamma (Mus musculus)
=================================================

Lipid-related gene in the LIPID MAPS Proteome Database (LMP001806). Gene ID 110197. UniProt Q570Z5.

Synonyms: 2900055E17Rik; 90kDa; AI854428; Dagk3; E430001K23Rik; mKIAA4131
Map Location: 16 B1 16 13.37 cM
Catalytic Activity: ATP + 1,2-diacyl-sn-glycerol = ADP + 1,2- diacyl-sn-glycerol 3-phosphate.
Similarity: Belongs to the eukaryotic diacylglycerol kinase family.
Similarity: Contains 1 DAGKc domain.
Similarity: Contains 2 EF-hand domains.
Similarity: Contains 2 phorbol-ester/DAG-type zinc fingers.
GO function: ATP binding (IEA); calcium ion binding (IEA); diacylglycerol kinase activity (IEA); NAD+ kinase activity (IEA)
GO process: intracellular signal transduction (IEA); neuron development (IEA); protein kinase C-activating G-protein coupled receptor signaling pathway (IEA)
GO component: intracellular membrane-bounded organelle (IEA); plasma membrane (IEA)
Domains: ATP-NAD kinase-like domain; Diacylglycerol kinase type I, N-terminal; Diacylglycerol kinase, accessory domain; Diacylglycerol kinase, catalytic domain; EF-Hand 1, calcium-binding site; EF-hand domain; EF-hand domain pair; Protein kinase C-like, phorbol ester/diacylglycerol-binding domain